Text mining of the figure suggests these Homo sapiens genes: APC, PDGFRB, CTNNB1, CDC42

Caption: (A) SparCC analysis of the microbial abundances of the taxa identified by LEfSe for tumors with LoF mutations in APC (left) and without mutation (right) produce distinct patterns of correlations (edges) between a common set of taxa (nodes). Direct correlations are indicated as red edges and inverse correlations as blue edges (SparCC R > = 0.25, P < = 0.05 for displayed edges). (B) SparCC analysis was run simultaneously for all taxa identified by LEfSe when predicting interactions with mutations in PID pathways. There are interactions (dashed edges) between the taxa (grey nodes) associated with mutations across sets of PID pathways (green nodes). The solid edges indicate SparCC R-values (red for direct and blue for inverse correlations). The grey taxon nodes are scaled to the average abundance of the taxa in the associated tumor set. Edge color indicates the direction of the interaction, red for negative and blue for positive. Note that while several of the pathways (green nodes) have closely related general functions (e.g. “Canonical Wnt signaling pathway” and “Degradation of beta-catenin”), the underlying gene sets that comprise these pathways are distinct and result in independent correlations with microbial taxa.
Paper: Colorectal cancer mutational profiles correlate with defined microbial communities in the tumor microenvironment. Michael B. Burns, et al. PLoS Genet. 2018 Jun;14(6):e1007376. PMC6028121, Fig 4
Pathway figure: Colorectal cancer mutational profiles correlate with defined microbial communities in the tumor microenvironment
